CYP4F3 substrate
KEGG drug group DG02979

## Class
  Metabolizing enzyme substrate

## Members
  D09978  Tofogliflozin (USAN); Tofogliflozin hydrate (JAN)  <JP>
